MNXR104511: Sulfoquinovosyltransferase (n-C18 1)

Reaction: UDP (MNXM1102128) + Sulfoquinovosyldiacylglycerol (n-C18 1) (MNXM147315) = 1,2-Diacyl-sn-glycerol (dioctadec-9-enoyl, n-C18 1) (MNXM147348) + UDP-alpha-D-6-sulfoquinovose (MNXM3379) + H2O (WATER)
Not balanced or not checked.
Compounds:
- UDP (MNXM1102128; chebi:58223), C9H11N2O12P2, charge -3, SMILES O=C1C=CN([C@@H]2O[C@H](COP(=O)([O-])OP(=O)([O-])[O-])[C@@H](O)[C@H]2O)C(=O)N1
- Sulfoquinovosyldiacylglycerol (n-C18 1) (MNXM147315; biggM:sqdg181_9)
- 1,2-Diacyl-sn-glycerol (dioctadec-9-enoyl, n-C18 1) (MNXM147348; biggM:12dgr181_9)
- UDP-alpha-D-6-sulfoquinovose (MNXM3379; chebi:60009), C15H21N2O19P2S, charge -3, SMILES O=C1C=CN([C@@H]2O[C@H](COP(=O)([O-])OP(=O)([O-])O[C@H]3O[C@H](CS(=O)(=O)[O-])[C@@H](O)[C@H](O)[C@H]3O)[C@@H](O)[C@H]2O)C(=O)N1
- H2O (WATER; mnx:WATER), H2O, charge 0, SMILES [H]O[H]

The same reaction in each source database:
- BiGG SQD2_181_9 (Sulfoquinovosyltransferase (n-C18 1)): H+ + UDP C9H11N2O12P2 + Sulfoquinovosyldiacylglycerol (n-C18 1) = H2O H2O + 1,2-Diacyl-sn-glycerol (dioctadec-9-enoyl, n-C18 1) + UDP-6-sulfoquinovose
